Left side:
- nonanoyl-AMP [nonanoyl-AMP(1−)]: CHEBI:166985; formula C19H29N5O8P, charge -1; SMILES CCCCCCCCC(=O)OP(=O)([O-])OC[C@H]1O[C@@H](n2cnc3c(N)ncnc32)[C@H](O)[C@@H]1O
- CoA [coenzyme A(4−)]: CHEBI:57287; formula C21H32N7O16P3S, charge -4; SMILES CC(C)(COP(=O)([O-])OP(=O)([O-])OC[C@H]1O[C@@H](n2cnc3c(N)ncnc32)[C@H](O)[C@@H]1OP(=O)([O-])[O-])[C@@H](O)C(=O)NCCC(=O)NCCS
Right side:
- nonanoyl-CoA [nonanoyl-CoA(4−)]: CHEBI:76291; formula C30H48N7O17P3S, charge -4; SMILES CCCCCCCCC(=O)SCCNC(=O)CCNC(=O)[C@H](O)C(C)(C)COP(=O)([O-])OP(=O)([O-])OC[C@H]1O[C@@H](n2cnc3c(N)ncnc32)[C@H](O)[C@@H]1OP(=O)([O-])[O-]
- AMP [adenosine 5'-monophosphate(2−)]: CHEBI:456215; formula C10H12N5O7P, charge -2; SMILES Nc1ncnc2c1ncn2[C@@H]1O[C@H](COP(=O)([O-])[O-])[C@@H](O)[C@H]1O
- H(+) [hydron]: CHEBI:15378; formula H, charge 1; SMILES [H+]
Reaction SMILES (left to right): CCCCCCCCC(=O)OP(=O)([O-])OC[C@H]1O[C@@H](N2C=NC3=C2N=CN=C3N)[C@H](O)[C@@H]1O.CC(C)(COP(=O)([O-])OP(=O)([O-])OC[C@H]1O[C@@H](N2C=NC3=C2N=CN=C3N)[C@H](O)[C@@H]1OP(=O)([O-])[O-])[C@@H](O)C(=O)NCCC(=O)NCCS>>CCCCCCCCC(=O)SCCNC(=O)CCNC(=O)[C@H](O)C(C)(C)COP(=O)([O-])OP(=O)([O-])OC[C@H]1O[C@@H](N2C=NC3=C2N=CN=C3N)[C@H](O)[C@@H]1OP(=O)([O-])[O-].NC1=NC=NC2=C1N=CN2[C@@H]1O[C@H](COP(=O)([O-])[O-])[C@@H](O)[C@H]1O.[H+]
Status: approved, chemically balanced.

Literature: PMID:29863473

These participants make up RHEA:66268: nonanoyl-AMP + CoA = nonanoyl-CoA + AMP + H(+)
Comment: RHEA:66268 part of RHEA:54952
